Dibunate
KEGG drug group DG01089

Members:
  D01700  Dibunate sodium (JAN); Sodium dibunate (INN)
  D04089  Ethyl dibunate (USAN/INN)

Comment:
  ATC code: R05DB16
